MTA3 (metastasis associated 1 family member 3)
Homo sapiens, CollecTRI2

Regulator class: DNA-binding transcription factor
Content: signed links from curated resources and from text mining of abstracts (ExTRI2); counts in brackets are statements of an increase or a decrease

Activated targets (8):
- ITGA1 (integrin subunit alpha 1): ExTRI2; PMID 26198267
- BCL2 (BCL2 apoptosis regulator): ExTRI2; PMID 28351306
- HIF1A (hypoxia inducible factor 1 subunit alpha): ExTRI2 (2 up, 0 down); PMID 25705708
- PEBP1 (phosphatidylethanolamine binding protein 1): ExTRI2; PMID 24224123
- CCNA2 (cyclin A2): ExTRI2; PMID 23840517
- CCND1 (cyclin D1): ExTRI2 (2 up, 1 down); PMID 28351306, 23840517, 37401867
- GCM1 (GCM transcription factor 1): ExTRI2; PMID 26198267
- LMO2 (LIM domain only 2): ExTRI2; PMID 19864643

Repressed targets (20):
- BAX (BCL2 associated X, apoptosis regulator): ExTRI2 (0 up, 2 down); PMID 26483332, 28351306
- CDH1 (cadherin 1): ExTRI2 (2 up, 2 down); PMID 28279208, 12705862, 23671646, 16502042, 23732279, 24366407, 19116762
- CDKN1B (cyclin dependent kinase inhibitor 1B): ExTRI2; PMID 17573669
- CGB5 (chorionic gonadotropin subunit beta 5): ExTRI2, TRRUST (1 up, 6 down); PMID 23510993, 26198267
- COL11A2 (collagen type XI alpha 2 chain): ExTRI2; PMID 26483332
- CRIP2 (cysteine rich protein 2): ExTRI2; PMID 35981571
- GLUL (glutamate-ammonia ligase): ExTRI2 (0 up, 4 down); PMID 37784918
- HDAC2 (histone deacetylase 2): ExTRI2; PMID 37401867
- HLA-G (major histocompatibility complex, class I, G): ExTRI2; PMID 26198267
- MAP3K7 (mitogen-activated protein kinase kinase kinase 7): ExTRI2; PMID 25362897
- MMP2 (matrix metallopeptidase 2): ExTRI2; PMID 28959722
- MMP9 (matrix metallopeptidase 9): ExTRI2; PMID 28959722
- MYC (MYC proto-oncogene, bHLH transcription factor): ExTRI2; PMID 37401867
- PRDM1 (PR/SET domain 1): ExTRI2 (0 up, 2 down); PMID 17545502, 17573669
- PRL (prolactin): ExTRI2; PMID 1580568
- RELA (RELA proto-oncogene, NF-kB subunit): ExTRI2; PMID 35981571
- SNAI1 (snail family transcriptional repressor 1): ExTRI2, TRRUST (0 up, 14 down); PMID 23510993, 17761946, 27033852, 15358836, 31145904, 12705862, 19116762, 12705869 and 2 more
- SOX2 (SRY-box transcription factor 2): ExTRI2; PMID 31552166
- SOX2-OT (SOX2 overlapping transcript): ExTRI2 (0 up, 2 down); PMID 31810000, 33294436
- WNT4 (Wnt family member 4): ExTRI2, NTNU Curated (0 up, 4 down); PMID 17050676

Targets with no sign in the literature, given a positive sign by the database's default rules (14):
- BCAS3 (BCAS3 microtubule associated cell migration factor): IntAct; PMID 26028330
- GLS (glutaminase): ExTRI2; PMID 37784918
- CD274 (CD274 molecule): ExTRI2; PMID 36050478
- AURKAIP1 (aurora kinase A interacting protein 1): IntAct; PMID 26028330
- NCOA3 (nuclear receptor coactivator 3): IntAct; PMID 26028330
- CDH2 (cadherin 2): IntAct; PMID 26028330
- FOXC2 (forkhead box C2): ExTRI2; PMID 29463994
- WNT1 (Wnt family member 1): ExTRI2; PMID 29463994
- ACTR6 (actin related protein 6): IntAct; PMID 26028330
- ZEB2 (zinc finger E-box binding homeobox 2): ExTRI2; PMID 26028330
- SIRT1 (sirtuin 1): ExTRI2; PMID 27935866
- ZNF217 (zinc finger protein 217): IntAct; PMID 26028330
- KMT2E (lysine methyltransferase 2E (inactive)): IntAct; PMID 26028330
- POLR1F (RNA polymerase I subunit F): IntAct; PMID 26028330
